Toluene
organism not stated, Comparative Toxicogenomics Database, MeSH D014050

Interactions in context:
- Toluene results in decreased activity of [GRIN1 protein binds to GRIN2A protein] (PMID 9655877)
- Toluene results in decreased activity of [GRIN1 protein binds to GRIN2B protein] (PMID 9655877)
- TYR protein results in increased oxidation of Toluene (PMID 19944085)
